superpathway of choline biosynthesis

Organisms with evidence: Arabidopsis thaliana col, Brassica napus, Glycine max, Pisum sativum, Ricinus communis, Spinacia oleracea
Source: MetaCyc
The source copy stores no step order; order and directions below are inferred from shared metabolites.

Identifier: PWY-4762
Pathway class: Fatty Acid and Lipid Biosynthesis
Sub-pathways: choline biosynthesis III; choline biosynthesis II; choline biosynthesis I
Expected taxonomic range: Viridiplantae
References: PMID 10806254, 11481443, 12215503, 10799484, 11461929, 14634155, 12232019

Summary:
Choline is a fundamental metabolite in plants because of its contribution to the synthesis of the membrane phospholipid phosphatidylcholine, which accounts for 40 to 60% of lipids in non-plastid plant membranes [PMID 12215503]. Choline is also a precursor for the formation of glycine betaine ( glycine betaine biosynthesis III (plants)) in certain plants such as spinach, where this osmoprotectant is accumulated and confers also tolerance to salinity, drought, and other environmental stresses. In addition choline has been recognized as an essential nutrient for humans [PMID 11481443].

The choline biosynthetic pathway enables plants to decouple choline synthesis from lipid metabolism (Kennedy pathway - diacylglycerol and triacylglycerol biosynthesis) and provides them with the metabolic flexibility to adapt to environmental conditions where large and variable amounts of choline are beneficial for survival [PMID 11461929].

The first step in choline biosynthesis is the direct decarboxylation of serine to ethanolamine [PMID 11461929], which is catalyzed by a serine decarboxylase unique to plants [PMID 14634155]. Ethanolamine is widely recognized as the entrance compound to choline biosynthesis. The synthesis of choline from ethanolamine may take place at three parallel pathways, where three consecutive N-methylation steps are carried out either on free-bases [Prudhomme92], phospho-bases [PMID 10799484], phosphatidyl-bases [PMID 11481443] or a mixture of the latter [Datko88a] [Datko88].

The biosynthesis of choline appears to be regulated by a feedback response of phosphocholine inhibiting its own synthesis by decreasing N-methyltransferase (PEAMT) activities involved in the pathway [PMID 10799484]. The activity of PEAMT was considerably increased when plants were exposed to salt stress [PMID 10799484] [PMID 12232019], which is consistent with the high demand for choline as osmoprotectant precursor in such plants.

The release of choline from the different pathway levels is species-specific. Phosphocholine can either be directly dephosphorylated to release choline as observed in spinach [PMID 12232019] or incorporated into phosphatidylcholine with the subsequent release of choline, as in tobacco [PMID 10806254].

Reaction steps:
1. H+ + L-serine => ethanolamine + CO2 (EC 4.1.1.-; RXN-5641)
   enzyme: serine decarboxylase, gene not recorded (protein serine decarboxylase subunit)
   enzyme: serine decarboxylase [Brassica napus], encoded by BnSDC
   enzyme: serine decarboxylase [Arabidopsis thaliana], encoded by AtSDC
2. ethanolamine + ATP => H+ + O-phosphoethanolamine + ADP (EC 2.7.1.82; ETHANOLAMINE-KINASE-RXN)
   enzyme: ethanolamine kinase, gene not recorded; inhibited by N-ethylmaleimide, EDTA, iodoacetamide
   enzyme: ethanolamine kinase, gene not recorded
   enzyme: ethanolamine kinase [Homo sapiens], encoded by ETNK1 (Q9HBU6); located in cytoplasm
   enzyme: ethanolamine kinase, gene not recorded; activated by EGTA; inhibited by Ca2+, o-phenanthroline
   enzyme: ethanolamine kinase [Medicago truncatula], encoded by TC96379
3. S-adenosyl-L-methionine + O-phosphoethanolamine => H+ + S-adenosyl-L-homocysteine + N-methylethanolamine phosphate (EC 2.1.1.103; 2.1.1.103-RXN)
   enzyme: phosphoethanolamine N-methyltransferase, gene not recorded
   enzyme: S-adenosyl-L-methionine:ethanolamine-phosphate N-methyltransferase, gene not recorded (protein phosphoethanolamine N-methyltransferase)
   enzyme: phosphoethanolamine N-methyltransferase [Spinacia oleracea], encoded by PEAMT
   enzyme: phosphoethanolamine N-methyltransferase [Arabidopsis thaliana], encoded by NMT 1
4. S-adenosyl-L-methionine + N-methylethanolamine phosphate => H+ + N-dimethylethanolamine phosphate + S-adenosyl-L-homocysteine (EC 2.1.1.103; RXN-5642)
   enzyme: S-adenosyl-L-methionine:N-methylethanolamine-phosphate N-methyltransferase, gene not recorded (protein phosphoethanolamine N-methyltransferase)
   enzyme: N-methylphosphoethanolamine N-methyltransferase, gene not recorded
   enzyme: S-adenosyl-L-methionine:N-methylethanolamine-phosphate N-methyltransferase [Arabidopsis thaliana], encoded by NMT 1
   enzyme: S-adenosyl-L-methionine:N-methylethanolamine-phosphate N-methyltransferase [Spinacia oleracea], encoded by PEAMT
5. S-adenosyl-L-methionine + N-dimethylethanolamine phosphate => H+ + phosphocholine + S-adenosyl-L-homocysteine (EC 2.1.1.103; RXN-5643)
   enzyme: S-adenosyl-L-methionine:N-dimethylethanolamine-phosphate N-methyltransferase, gene not recorded (protein phosphoethanolamine N-methyltransferase)
   enzyme: S-adenosyl-L-methionine:N-dimethylethanolamine-phosphate N-methyltransferase [Arabidopsis thaliana], encoded by NMT 1
   enzyme: S-adenosyl-L-methionine:N-dimethylethanolamine-phosphate N-methyltransferase [Spinacia oleracea], encoded by PEAMT
6. CTP + phosphocholine + H+ => CDP-choline + diphosphate (EC 2.7.7.15; 2.7.7.15-RXN)
   enzyme: choline-phosphate cytidylyltransferase [Homo sapiens], encoded by PCYT1A (P49585); located in membrane
   enzyme: choline-phosphate cytidylyltransferase [Saccharomyces cerevisiae], encoded by PCT1 (YGR202C)
   enzyme: choline-phosphate cytidylyltransferase [Streptococcus pneumoniae], encoded by licC (spr1145); cofactors: Mg2+; inhibited by Ca2+; located in cytosol
   enzyme: cholinephosphate cytidylyltransferase, gene not recorded (protein cholinephosphate cytidylyltransferase subunit)
   enzyme: cholinephosphate cytidylyltransferase, gene not recorded; activated by (indol-3-yl)acetate
   enzyme: CTP:phosphocholine cytidylyltransferase [Treponema denticola], encoded by licCA (Q7WYX5)
   enzyme: cholinephosphate cytidylyltransferase [Pisum sativum], encoded by PCT2
7. a 1,2-diacyl-sn-glycerol + CDP-choline <=> a phosphatidylcholine + CMP + H+ (EC 2.7.8.2; RXN-5781)
   enzyme: cholinephosphotransferase, gene not recorded (protein aminoalcoholphosphotransferase); inhibited by CMP, Ca2+
   enzyme: diacylglycerol cholinephosphotransferase [Treponema denticola], encoded by CPT (Q73RR4); cofactors: Mn2+
   enzyme: CDP-choline:1,2-diacylglycerol cholinephosphotransferase, gene not recorded
   enzyme: CDP-choline:1,2-diacylglycerol cholinephosphotransferase, gene not recorded (protein aminoalcoholphosphotransferase); inhibited by CMP (allosteric), Ca2+
   enzyme: CDP-choline:1,2-diacylglycerol cholinephosphotransferase, gene not recorded; inhibited by CDP-ethanolamine (competitive), CDP-choline (competitive)
   enzyme: 1,2-diacyl-sn-glycerol cholinephosphotransferase [Homo sapiens], encoded by CEPT1 (PRO1101); cofactors: Mg2+; located in endoplasmic reticulum membrane
   enzyme: cholinephosphotransferase [Saccharomyces cerevisiae], encoded by CPT1 (YNL130C); cofactors: a phospholipid; activated by Mg2+; inhibited by octyl β-D-glucopyranoside, decylglucoside, CMP
   enzyme: cholinephosphotransferase, gene not recorded (protein aminoalcoholphosphotransferase); inhibited by Ca2+, CMP
   enzyme: CDP-choline:1,2-diacyl-sn-glycerol cholinephosphotransferase, gene not recorded (protein aminoalcoholphosphotransferase); inhibited by CMP (allosteric), Ca2+
   enzyme: CDP-choline:1,2-diacyl-sn-glycerol cholinephosphotransferase [Glycine max], encoded by AAPT1
   enzyme: CDP-choline:1,2-diacyl-sn-glycerol cholinephosphotransferase [Arabidopsis thaliana], encoded by AAPT1, AAPT2
8. a phosphatidylcholine + H2O => a 1,2-diacyl-sn-glycerol 3-phosphate + choline + H+ (EC 3.1.4.4; PHOSCHOL-RXN)
   enzyme: phospholipase D, gene not recorded
   enzyme: phospholipase D [Arabidopsis thaliana], encoded by PLD zeta (At3g16785); activated by a 1-phosphatidyl-1D-myo-inositol 4,5-bisphosphate
   enzyme: phospholipase D [Arabidopsis thaliana], encoded by PLD alpha (At3g15730); cofactors: Ca2+
   enzyme: phospholipase D [Arabidopsis thaliana], encoded by PLD beta (At2g42010); activated by a 1-phosphatidyl-1D-myo-inositol 4,5-bisphosphate, Ca2+, an L-1-phosphatidylethanolamine; inhibited by a neomycin
   enzyme: phospholipase D [Arabidopsis thaliana], encoded by PLD gamma (At4g11850); activated by Ca2+, an L-1-phosphatidylethanolamine, a 1-phosphatidyl-1D-myo-inositol 4,5-bisphosphate; inhibited by a neomycin
   enzyme: phospholipase D [Arabidopsis thaliana], encoded by PLD delta (At4g35790); activated by Ca2+, a 1-phosphatidyl-1D-myo-inositol 4,5-bisphosphate, oleate
   enzyme: phosphatidylcholine cholineesterase [Homo sapiens], encoded by PLD1 (Q13393); located in membrane, endoplasmic reticulum, Golgi apparatus
   enzyme: phospholipase D [Ricinus communis], encoded by L33686
9. phosphocholine + H2O => choline + phosphate (EC 3.1.3.75; RXN-5647)
   enzyme: phosphocholine phosphatase, gene not recorded
   enzyme: phosphocholine phosphatase [Homo sapiens], encoded by PHOSPHO1 (Q8TCT1); cofactors: Mg2+
   enzyme: phosphocholine phosphatase [Escherichia coli], encoded by phoA (b0383); located in periplasm (sensu Gram-negative Bacteria)
   follows step 5
10. S-adenosyl-L-methionine + ethanolamine => H+ + N-monomethylethanolamine + S-adenosyl-L-homocysteine (EC 2.1.1.-; RXN-5761)
   enzyme: ethanolamine N-methyltransferase, gene not recorded; activated by Mg2+; inhibited by ethanolamine, Ca2+
   follows step 1
11. S-adenosyl-L-methionine + N-monomethylethanolamine => H+ + N-dimethylethanolamine + S-adenosyl-L-homocysteine (EC 2.1.1.-; RXN-5762)
   enzyme: N-monoethanolamine N-methyltransferase, gene not recorded
12. S-adenosyl-L-methionine + N-dimethylethanolamine => H+ + choline + S-adenosyl-L-homocysteine (EC 2.1.1.-; RXN-5763)
   enzyme: N-dimethylethanolamine N-methyltransferase, gene not recorded

Genes (25): BnSDC, AtSDC, ETNK1, TC96379, PEAMT, NMT 1, PCYT1A, PCT1, licC, licCA, PCT2, CPT, CEPT1, CPT1, AAPT1, AAPT2, PLD zeta, PLD alpha, PLD beta, PLD gamma, PLD delta, PLD1, L33686, PHOSPHO1, phoA
